TLR4 signaling in alcoholic steatohepatitis and fibrosis
Toll-Like Receptors in Liver Fibrosis: Cellular Crosstalk and Mechanisms. Ling Yang, et al. Front Physiol. 2012;3:138. PMC3357552, Figure 7

TLR4 signaling in alcoholic steatohepatitis and fibrosis. Excessive alcohol abuse induces changes in the composition of intestinal microbiota and bacterial overgrowth. With tight junction disintegrity, intestinal permeability increases, causing the translocation of gut microflora-derived LPS into the liver through the portal vein. Translocated LPS activates TLR4 on both Kupffer cells and HSCs. TLR4 signaling induces the production of chemokines that promote migration of Kupffer cells and HSCs. The TLR4–TRIF–IRF3 pathway and miR-155 control TLR4 activation in Kupffer cells. These events induce liver inflammation, hepatocyte steatosis, and fibrosis.

Candidate Homo sapiens genes, from OCR of the figure and alias matching: TLR4, TGFBR1, IRF3, MYD88, TLR3, CCL3, CCL4, CCL5, IFNG, TGFB1, SMAD2, COL1A1
